A biochemical reaction

Equation
ATP + N(pi)-Methyl-L-histidine + beta-Alanine <=> ADP + Orthophosphate + beta-Alanyl-N(pi)-methyl-L-histidine

Compounds
ATP (C00002, C10H16N5O13P3)
ADP (C00008, C10H15N5O10P2)
Orthophosphate (C00009, H3PO4)
beta-Alanine (C00099, C3H7NO2)
N(pi)-Methyl-L-histidine (C01152, C7H11N3O2)
beta-Alanyl-N(pi)-methyl-L-histidine (C01262, C10H16N4O3)

Substrate-product pairs
ATP / ADP (RC00002)
N(pi)-Methyl-L-histidine / beta-Alanyl-N(pi)-methyl-L-histidine (RC00064)
beta-Alanine / beta-Alanyl-N(pi)-methyl-L-histidine (RC00090)

Pathways
Histidine metabolism (map00340)
beta-Alanine metabolism (map00410)
Metabolic pathways (map01100)

Name of this reaction: N(pi)-methyl-L-histidine:beta-alanine ligase (ADP-forming)
KEGG reaction R03286

Enzymes
carnosine synthase (EC 6.3.2.11)

Orthologs
carnosine synthase (CRNS1, ATPGD1, K14755): human CARNS1
